Target: ANO7
Organism: Homo sapiens
Identifier: Q6IWH7
Protein name: Anoctamin-7

Regulation collected from pathway and interaction resources:
1. AR (Androgen receptor) activates ANO7 [SPIKE; PMID 15761874]
2. ZNF263 (Zinc finger protein 263) regulates transcription of ANO7 [PAZAR, ReMap, DoRothEA confidence B; PMID 19887448]

Intercellular roles and location: cell surface, intracellular, plasma membrane, transmembrane, transporter